Acetyl-CoA acetyltransferase, mitochondrial (3-ketoacyl-CoA thiolase, peroxisomal, POT1, UniProt P27796)

Organism: Saccharomyces cerevisiae S288C
EC: 2.3.1.16
Copies in the complex: 4

Reactions catalysed
Acetyl-CoA + Butyryl-CoA => 3-Oxohexanoyl-CoA + Coenzyme A
2 Acetyl-CoA <=> Acetoacetyl-CoA + Coenzyme A